# N-acetylglucosamine PTS permease (PTS system N-acetylglucosamine-specific EIICBA component, nagE, UniProt P09323)

Organism: Escherichia coli K-12
EC: 2.7.1.69; 2.7.1.-
Copies in the complex: 2

## Function
Involved in protein-N(PI)-phosphohistidine-sugar phosphotransferase activity. The phosphoenolpyruvate-dependent sugar phosphotransferase system (sugar PTS), a major carbohydrate active -transport system, catalyzes the phosphorylation of incoming sugar substrates concomitantly with their translocation across the cell membrane. This system is involved in N-acetylglucosamine transport.

## Transport
N-Acetyl-D-glucosamine [Periplasmic Space] + HPr - phosphorylated [Cytosol] => N-Acetyl-D-Glucosamine 6-Phosphate [Cytosol] + HPr [Cytosol]; enzyme in Inner Membrane